# Guanylate kinase (gmk, PA5336)

Organism: Pseudomonas aeruginosa PAO1
Location: Cytoplasm
General function: Involved in protein binding
Specific function: Essential for recycling GMP and indirectly, cGMP

## Gene Ontology
Function: catalytic activity; guanylate kinase activity; phosphotransferase activity, phosphate group as acceptor; transferase activity; transferase activity, transferring phosphorus-containing groups
Process: cellular nitrogen compound metabolic process; metabolic process; nitrogen compound metabolic process; nucleobase, nucleoside and nucleotide metabolic process; nucleobase, nucleoside, nucleotide and nucleic acid metabolic process; nucleoside phosphate metabolic process; nucleotide metabolic process; purine nucleotide metabolic process